The Rigid-Axle-based Molecular Rotaxane Channel (RA-RC) Family (TC 2.B.77)

Transporter Classification Database family. Class 2: Electrochemical Potential-driven Transporters; subclass 2.B: Nonribosomally synthesized porters.

The Rigid-Axle-based Molecular Rotaxane Channel (RA-RC) Family Inspired by the design criteria of heteroditopic receptors for ion-pair binding, Pang et al. 2023 described a new strategy to construct a rotaxane transporter for K+/Cl- co-transport. The use of a rigid axle improves the transport activity with an EC50 value of 0.58 μM, presenting a significant step toward developing rotaxane artificial channels.